L-proline biosynthesis in Thermococcus kodakarensis (strain ATCC BAA-918 / JCM 12380 / KOD1) (Pyrococcus kodakaraensis (strain KOD1))

Class: Amino-acid biosynthesis

Member: Arginine synthetase ArcE, gene arcE (TK2200), UniProt Q5JHM5, EC 6.3.-.-
  L-arginine + ADP + phosphate + H(+) <=> L-citrulline + NH4(+) + ATP [RHEA:79571] PMID:38602916
  Cofactors: Mg(2+)
  Function: Arginine deiminase involved in an arginine synthetase pathway, which provides citrulline and ornithine, the precursors for proline biosynthesis (PubMed:38602916). Catalyzes the conversion of L-arginine to citrulline while conserving the energy of arginine deimination to generate ATP from ADP and free phosphate (PubMed:38602916). Is specific toward L-arginine and cannot use D-arginine, agmatine, guanidine, L-alanine-L-arginine dipeptide and L-arginine-L-alanine dipeptide (PubMed:38602916). Can also use CDP, GDP or UDP, with lower activity (38%, 8.4% and 13.3%, respectively) (PubMed:38602916). The enzyme can also catalyze the reverse reaction: the ATP-dependent generation of arginine from citrulline in a single reaction by using free ammonia, without the requirement of aspartic acid (PubMed:38602916). In vivo, most likely functions in the arginine catabolism to produce citrulline for proline biosynthesis while also generating ATP, but it can also contribute to arginine biosynthesis when the necessary precursors such as citrulline are abundant (PubMed:38602916).
  Evidence for the pathway: curator inference (PMID:38602916)

Sub-pathway: L-glutamate 5-semialdehyde from L-ornithine
Step 1 of 1: Ornithine aminotransferase, gene TK2101, UniProt Q5JEW1, EC 2.6.1.13, 2.6.1.36
  L-ornithine + 2-oxoglutarate = L-glutamate 5-semialdehyde + L-glutamate [RHEA:25160] PMID:29352105
  L-lysine + 2-oxoglutarate = (S)-2-amino-6-oxohexanoate + L-glutamate [RHEA:21200] PMID:29352105
  Cofactors: pyridoxal 5'-phosphate
  Function: L-ornithine aminotransferase involved in L-proline biosynthesis. Also shows high activity toward L-lysine. 2-oxoglutarate is the best amino acceptor, but 2-oxoadipate also leads to moderate activity.
  Evidence for the pathway: experimental (PMID:29352105)
